Category: Gonadal dysgenesis XX type deafness
Organism: Homo sapiens
Source: DisGeNet, disease

Members (6):
- CLPP, ERAL1, HARS2, HSD17B4, LARS2, TWNK